4 reactions in ModelSEED biochemistry, ordered through shared intermediates.

1. rxn48080 | phytol dehydrogenase | NAD + Phytol <=> NADH + H+ + 2E-phytenal | dG'0 6.9 +/- 0.3 kcal/mol (eQuilibrator)
2. rxn41373 | unnamed reaction | H2O + NAD + 2E-phytenal => NADH + 2 H+ + (E)-3,7,11,15-tetramethylhexadec-2-enoic acid | dG'0 -8.6 +/- 0.4 kcal/mol (eQuilibrator)
3. rxn46582 | phytenoyl-CoA synthetase | ATP + CoA + (E)-3,7,11,15-tetramethylhexadec-2-enoic acid <=> PPi + AMP + E-phytenoyl-CoA | dG'0 -2.8 +/- 0.4 kcal/mol (eQuilibrator)
4. rxn43077 | unnamed reaction | NADPH + H+ + E-phytenoyl-CoA => NADP + Phytanoyl-CoA | EC 1.3.1.38; dG'0 -14.7 +/- 0.5 kcal/mol (eQuilibrator)

Name of this MetaCyc pathway: phytol degradation
Classes: Alcohol Degradation; Degradation/Utilization/Assimilation